MNXR155791: NADPH-dependent dihydrocurcumin reductase

Reaction: Dihydrocurcumin (MNXM1092869) + NADPH (MNXM738702) = tetrahydrocurcumin (MNXM1094284) + NADP(+) (MNXM5)
Not balanced or not checked.

The same reaction in each source database:
- BiGG DHCURR (NADPH-dependent dihydrocurcumin reductase): Nicotinamide adenine dinucleotide phosphate + Tetrahydrocurcumin = H+ + Nicotinamide adenine dinucleotide phosphate - reduced + Dihydrocurcumin
